Pathway figure: Multiple pathways can stimulate Beta-cell replication in obesity, and there is overlap of many of the downstream activators
Paper: Pancreatic β-Cell Proliferation in Obesity. Amelia K. Linnemann, et al. Adv Nutr. 2014 May;5(3):278-288. PMC4013180, F3
Possible Homo sapiens genes, matched automatically to the figure's text: EGFR, HGF, GSK3B, CAMK4, PDX1

Caption: Multiple pathways can stimulate β-cell replication in obesity, and there is overlap of many of the downstream activators. GLP-1 signals through the GLPR (red arrow) and leads to increased intracellular cAMP, which activates PKA. PKA then phosphorylates and activates the transcription factor CREB. Glucose metabolism (green arrows) increases cAMP levels and can activate the same pathway. PKA also inhibits GSK3-β, which is an activator of the cell cycle inhibitor p27. Glucose metabolism (green arrows) results in production of ATP and membrane depolarization, which leads to an influx of calcium ions. These calcium ions activate CAMK4, which then also phosphorylates and activates CREB. CREB stimulates transcription of IRS-2, which then provides IRS-2 protein necessary for insulin signaling. Insulin signals through the insulin receptor to phosphorylate and activate IRS-2 (purple arrow), leading to activation of PI3K and Akt. Akt inhibits GSK3-β. Akt is also necessary to phosphorylate the inhibitory transcription factor FoxO1 and promote its exclusion from the nucleus. When FoxO1 inhibition is released, transcription of Pdx1 and other genes promoting cell growth can be expressed. GLP-1 signaling can also transactivate EGFR (yellow arrow) and lead to activation of PI3K, ultimately signaling through the same pathways. HGF signaling through its receptor c-Met also stimulates PI3K (orange arrow). Therefore, there is great overlap in the downstream pathways that are involved in signaling in response to GLP-1, glucose metabolism, insulin, and HGF. The cAMP/PKA, GSK3-β, CREB, and IRS-2/PI3K/Akt/FoxO1 pathways are used by multiple upstream mitogenic signals (blue arrows). This overlap suggests that perhaps multiple activators must be present to trigger β-cell proliferation physiologically, but additionally highlights the challenges of interpreting the importance of 1 upstream factor when a downstream target is manipulated experimentally. CAMK4, calcium/calmodulin-dependent kinase; CREB, cAMP response element binding protein; EGFR, epithelial growth factor receptor; FoxO1, forkhead box O1; GLP-1, glucagon-like peptide-1; GLPR, glucagon-like peptide-1 receptor; GSK3-β, glycogen synthase kinase 3-β HGF, hepatocyte growth factor; IRS-2, insulin receptor substrate 2; Pdx1, pancreatic and duodenal homeobox 1; PI3K, phosphoinositide-3 kinase; PKA, protein kinase A.
